Organism: Mus musculus

Receptors in cell-cell communication lists:
1. Dcc (Netrin receptor DCC): listed by ConnectomeDB2025; inferred from the human pair; PMID 24400119
2. Neo1 (Neogenin): listed by ConnectomeDB2025; PMID 35544694

Ligand: Cbln4
Protein name: Cerebellin-4